Organism: Pseudomonas aeruginosa PAO1
Location: Cytoplasmic
General function: metabolic process
Specific function: oxidoreductase activity

Protein: probable short-chain dehydrogenase (PA1023)